Pathway figure: Metabolic pathways for production of omega-3 EPA (C20:5) from glucose and/or WCO
Paper: Metabolic
Engineering of Yarrowia lipolytica for
Conversion of Waste Cooking Oil into Omega-3 Eicosapentaenoic
Acid. Jiansong Qin, et al. ACS Eng Au. 2025 Apr 16;5(2). PMC12006985, F1
Automatic matches of the figure's words to Homo sapiens gene names (unchecked): EDA, ABCC6, FOXC1, PAK3, ESR1, ERAL1, EDNRA, TIMP1

Caption: Metabolic pathways for production of omega-3 EPA (C20:5) from glucose and/or WCO. Solid arrows: one-step processing; dashed arrows: multistep metabolic pathways. In cytoplasm, glucose is converted into saturated fatty acids via glycolysis, TCA cycle, and fatty acid synthesis pathway. C16 ∼ C18 saturated fatty acids enter the endoplasmic reticulum for further desaturation and elongation through engineered pathways involving various desaturases and elongases. Major components of WCO include OA (C18:1) and LA (C18:2). Δ9D: Δ9 desaturase; Δ12D: Δ12 desaturase; Δ9E: Δ9 elongase; Δ8D: Δ8 desaturase; Δ5D: Δ5 desaturase; Δ17D: Δ17 desaturase; Δ15D: Δ15 desaturase. SA: stearic acid; OA: oleic acid; LA: linoleic acid; EDA: eicosadienoic acid; DGLA: dihomo-γ-linolenic acid; ARA: arachidonic acid; ALA: α-linolenic acid; ERA: eicosatrienoic acid; ETA: eicosatetraenoic acid; EPA: eicosapentaenoic acid
